One subsystem of iACB23LX: Novel high-quality model of A. baumannii ATCC 17978 (BioModels MODEL2309120001), a genome-scale metabolic model of Acinetobacter baumannii ATCC 17978: 26 reactions and 24 genes.

1. 6 hydroxynicotinic acid monooxygenase, EC 1.14.13.114
   6-Hydroxynicotinate + 2 H+ + Nicotinamide adenine dinucleotide - reduced + O2 => CO2 + 2,5-Dihydroxypyridine + H2O + Nicotinamide adenine dinucleotide  (cytosol)

2. 2 5 dihydroxypyridine dioxygenase, EC 1.13.11.9
   2,5-Dihydroxypyridine + O2 => H+ + N-Formyl maleamic acid  (cytosol)

3. N Formyl maleate deformylase, EC 3.5.1.106
   H2O + N-Formyl maleamic acid => Formate + H+ + Maleamate  (cytosol)

4. Pyrazinamidase, EC 3.5.1.107
   H2O + Maleamate => Maleate + Ammonium  (cytosol)

5. Maleate cis trans isomerase, EC 5.2.1.1
   Maleate <=> Fumarate  (cytosol)

6. L-aspartate oxidase, EC 1.4.1.21
   L-Aspartate + Nicotinamide adenine dinucleotide => H+ + Iminoaspartate + Nicotinamide adenine dinucleotide - reduced  (cytosol)
   Genes: YP_001083990.2

7. Quinolinate synthase, EC 2.5.1.72
   Dihydroxyacetone phosphate + Iminoaspartate => 2 H2O + Phosphate + Quinolinate + H+  (cytosol)
   Genes: YP_001083759.1

8. Nicotinate-nucleotide diphosphorylase (carboxylating), EC 2.4.2.19
   2 H+ + 5-Phospho-alpha-D-ribose 1-diphosphate + Quinolinate => CO2 + Nicotinate D-ribonucleotide + Diphosphate  (cytosol)
   Genes: YP_001083141.1

9. NAPRTase (rev), EC 2.4.2.11
   H+ + Nicotinate + 5-Phospho-alpha-D-ribose 1-diphosphate <=> Nicotinate D-ribonucleotide + Diphosphate  (cytosol)
   Genes: YP_001086371.1

10. Nicotinate-nucleotide adenylyltransferase, EC 2.7.7.1, 2.7.7.18
   ATP + H+ + Nicotinate D-ribonucleotide <=> Deamino-NAD+ + Diphosphate  (cytosol)
   Genes: YP_001085566.1

11. Deamino-NAD+ nucleotidohydrolase, EC 3.6.1.22, 3.6.1.9
   Deamino-NAD+ + H2O => AMP + 2 H+ + Nicotinate D-ribonucleotide  (cytosol)
   Genes: YP_001084086.1

12. 5'-nucleotidase, EC 3.1.3.-, 3.1.3.5
   H2O + Nicotinate D-ribonucleotide => Nicotinate D-ribonucleoside + Phosphate  (cytosol)
   Genes: YP_001084796.1 or YP_001085453.1

13. Nicotinate-mononucleotide adenylyltransferase, EC 6.3.5.1
   ATP + Deamino-NAD+ + L-Glutamine + H2O => AMP + L-Glutamate + H+ + Nicotinamide adenine dinucleotide + Diphosphate  (cytosol)
   Genes: YP_001083893.1

14. L-aspartate oxidase, EC 1.4.1.21
   L-Aspartate + Nicotinamide adenine dinucleotide phosphate => H+ + Iminoaspartate + Nicotinamide adenine dinucleotide phosphate - reduced  (cytosol)
   Genes: YP_001083990.2

15. L-aspartate oxidase, EC 1.4.3.16
   L-Aspartate + O2 => Hydrogen peroxide + Iminoaspartate  (cytosol)
   Genes: YP_001085545.1

16. NAD diphosphatase, EC 3.6.1.22, 3.6.1.9
   H2O + Nicotinamide adenine dinucleotide => AMP + 2 H+ + NMN  (cytosol)
   Genes: YP_001083742.1 or YP_001083839.1 or YP_001084086.1

17. Nicotinamide-nucleotide adenylyltransferase, EC 2.7.7.1, 2.7.7.18
   ATP + H+ + NMN => Nicotinamide adenine dinucleotide + Diphosphate  (cytosol)
   Genes: YP_001085566.1

18. Nicotinamide ribonucleotide phosphohydrolase, EC 3.1.3.-, 3.1.3.5
   H2O + NMN => Phosphate + N Ribosylnicotinamide  (cytosol)
   Genes: YP_001084796.1 or YP_001085453.1

19. Nicotinamide-nucleotide amidase, EC 3.5.1.42
   H2O + NMN => Ammonium + Nicotinate D-ribonucleotide  (cytosol)
   Genes: YP_001084219.1 or YP_001084414.1

20. NAD kinase, EC 2.7.1.23
   ATP + Nicotinamide adenine dinucleotide => ADP + H+ + Nicotinamide adenine dinucleotide phosphate  (cytosol)
   Genes: YP_001085308.1

21. NAD nucleosidase, EC 3.2.2.5, 3.2.2.6, 3.5.1.-
   H2O + Nicotinamide adenine dinucleotide => ADPribose + H+ + Nicotinamide  (cytosol)

22. NMN synthetase, EC 2.4.2.12
   H+ + Nicotinamide + 5-Phospho-alpha-D-ribose 1-diphosphate => NMN + Diphosphate  (cytosol)
   Genes: YP_001084809.2

23. Nicotinamidase, EC 3.5.1.19
   H2O + Nicotinamide => Nicotinate + Ammonium  (cytosol)
   Genes: YP_001086269.1 or YP_001086299.1 or YP_001086413.1

24. Succinate-semialdehyde dehydrogenase (NAD), EC 1.2.1.16, 1.2.1.24
   H2O + Nicotinamide adenine dinucleotide + Succinic semialdehyde => 2 H+ + Nicotinamide adenine dinucleotide - reduced + Succinate  (cytosol)
   Genes: YP_001083889.1 or YP_001086271.1

25. Succinate-semialdehyde dehydrogenase (NADP), EC 1.2.1.16, 1.2.1.79
   H2O + Nicotinamide adenine dinucleotide phosphate + Succinic semialdehyde => 2 H+ + Nicotinamide adenine dinucleotide phosphate - reduced + Succinate  (cytosol)
   Genes: YP_001083889.1 or YP_001086271.1

26. NAD transhydrogenase, EC 1.6.1.1, 1.6.1.2, 1.6.1.3
   Nicotinamide adenine dinucleotide + Nicotinamide adenine dinucleotide phosphate - reduced => Nicotinamide adenine dinucleotide - reduced + Nicotinamide adenine dinucleotide phosphate  (cytosol)
   Genes: YP_001083621.1 or YP_001083622.1 or YP_001083623.1

Subsystem: Nicotinate and nicotinamide metabolism